Relations of Homo sapiens RNU6-118P in Comparative Toxicogenomics Database, through Pathway Commons

RNU6-118P is affected by sodium arsenite [PMID 34032870].